Protein complexes predicted from mass spectrometry experiments, hu.MAP 3.0, confidence level 1 of 6 (1 is the highest)
Organism: Homo sapiens

Complex 00200.1: MIGA1, INIP
Complex 00201.1: SH3BP5L, THG1L
Complex 00202.1: GNS, ENGASE, FBXO3
Complex 00203.1: HSD17B7, PIGX, ORAI1
Complex 00204.1: SRD5A2, PIK3IP1
Complex 00205.1: ALAD, RASGRP2, THAP4
Complex 00206.1: SMARCA1, RBBP4, BPTF, PWWP2B, ZNF512B
Complex 00207.1: VASP, ZYX, ENAH, WBP2, SLAIN2, TACC3
Complex 00208.1: GLCE, INHBA, BDKRB2, SMIM5, GINM1
Complex 00209.1: NUP214, NXF1
Complex 00210.1: MAP2, PRKAR2A, AKAP5, PRKAR2B, SPA17, PDE4DIP, AKAP14, AKAP9, PALM2AKAP2
Complex 00211.1: OSGIN1, RPS6KA6
Complex 00212.1: POTEH, POTEG, POTEA
Complex 00213.1: CRYZ, PCK2, NIPSNAP1, IARS2
Complex 00214.1: IFNB1, IFNAR1
Complex 00215.1: ATXN1L, CIC, ZBTB18
Complex 00216.1: ELFN1, ELFN2, TBC1D1
Complex 00217.1: UNC5B, LRRIQ1
Complex 00218.1: AOC2, FUT4, AOC3
Complex 00219.1: RGL3, Q6GMV1
Complex 00220.1: MORN4, NYAP2
Complex 00221.1: KIAA1217, CPSF7
Complex 00222.1: LMAN1, MCFD2
Complex 00223.1: CAV2, CAV1
Complex 00224.1: ANKDD1A, ZNF597
Complex 00225.1: DELE1, EIF2AK1
Complex 00226.1: PELO, FBXL12
Complex 00227.1: MAP4, CALD1, API5
Complex 00228.1: ZNF853, ZNF883, GLI4
Complex 00229.1: RAD21, REC8, SMC1A, WAPL, STAG2, SMC1B, STAG1, USP13, CDCA5, PDS5B, SMC3
Complex 00230.1: RPL22, RPL36
Complex 00231.1: BLTP1, CCDC28A, LTAP1
Complex 00232.1: DDX3Y, TSLIG3A
Complex 00233.1: DEAF1, BSPRY, RNF135
Complex 00234.1: FTL, PSKH1, DUSP5, ERCC6L2, TRNP1, NEK5, KMT5C, COQ10B, AGTPBP1, MOK
Complex 00235.1: SRGAP2, SRGAP1
Complex 00236.1: VMAC, BANP
Complex 00237.1: ZBTB39, CIAO3
Complex 00238.1: CACNG1, AACS, MFSD1
Complex 00239.1: TJP3, MAGIX
